iECSF_1327: Transport, Inner Membrane (part 2 of 2)
Organism: Escherichia coli SE15
330 reactions and 234 genes.

- H+ [periplasm] + Inosine [periplasm] => H+ [cytosol] + Inosine [cytosol]. Inosine transport in via proton symport (periplasm), encoded by ECSF_2766.
- H+ [periplasm] + Inosine [periplasm] <=> H+ [cytosol] + Inosine [cytosol]. Inosine transport in via proton symport (periplasm), encoded by ECSF_2269.
- ATP [cytosol] + H2O [cytosol] + Isethionic acid [periplasm] => ADP [cytosol] + H+ [cytosol] + Isethionic acid [cytosol] + Phosphate [cytosol]. Isethionate transport via ABC system (periplasm), encoded by (ECSF_0329 and ECSF_0330 and ECSF_0331) or (ECSF_0857 and ECSF_0854 and ECSF_0855).
- H+ [periplasm] + L-Lactate [periplasm] <=> H+ [cytosol] + L-Lactate [cytosol]. L-lactate reversible transport via proton symport (periplasm), encoded by ECSF_2798.
- H+ [periplasm] + Lipoate [periplasm] => H+ [cytosol] + Lipoate [cytosol]. Lipoate transport via proton symport (periplasm), no gene assigned.
- L-alanine-D-glutamate [periplasm] + H+ [periplasm] => L-alanine-D-glutamate [cytosol] + H+ [cytosol]. L-alanyl-D-glutamate transport in via proton symport (periplasm), encoded by ECSF_1497 or ECSF_3316 or ECSF_4019 or ECSF_0637.
- L-alanine-L-glutamate [periplasm] + H+ [periplasm] => L-alanine-L-glutamate [cytosol] + H+ [cytosol]. L-alanyl-L-glutamate transport in via proton symport (periplasm), encoded by ECSF_1497 or ECSF_3316 or ECSF_4019 or ECSF_0637.
- ATP [cytosol] + H2O [cytosol] + L-Leucine [periplasm] => ADP [cytosol] + H+ [cytosol] + L-Leucine [cytosol] + Phosphate [cytosol]. L-leucine transport via ABC system (periplasm), encoded by (ECSF_3271 and ECSF_3272 and ECSF_3274 and ECSF_3279 and ECSF_3273) or (ECSF_3271 and ECSF_3272 and ECSF_3274 and ECSF_3275 and ECSF_3273).
- H+ [periplasm] + L-Leucine [periplasm] <=> H+ [cytosol] + L-Leucine [cytosol]. L-leucine reversible transport via proton symport (periplasm), encoded by ECSF_0361.
- H+ [periplasm] + L-Lyxose [periplasm] => H+ [cytosol] + L-Lyxose [cytosol]. L-Lyxose transport via proton symport (periplasm), encoded by ECSF_3768.
- 2 H+ [periplasm] + D-Malate [periplasm] => 2 H+ [cytosol] + D-Malate [cytosol]. D-Malate transport via proton symport (2 H) (periplasm), encoded by ECSF_3356.
- ATP [cytosol] + H2O [cytosol] + Maltohexaose [periplasm] => ADP [cytosol] + H+ [cytosol] + Maltohexaose [cytosol] + Phosphate [cytosol]. Maltohexaose transport via ABC system (periplasm), encoded by ECSF_3891 and ECSF_3890 and ECSF_3889 and ECSF_3892.
- ATP [cytosol] + H2O [cytosol] + Maltopentaose [periplasm] => ADP [cytosol] + H+ [cytosol] + Maltopentaose [cytosol] + Phosphate [cytosol]. Maltopentaose transport via ABC system (periplasm), encoded by ECSF_3891 and ECSF_3890 and ECSF_3889 and ECSF_3892.
- ATP [cytosol] + H2O [cytosol] + Maltotriose [periplasm] => ADP [cytosol] + H+ [cytosol] + Maltotriose [cytosol] + Phosphate [cytosol]. Maltotriose transport via ABC system (periplasm) (EC 3.6.3), encoded by ECSF_3891 and ECSF_3890 and ECSF_3889 and ECSF_3892.
- ATP [cytosol] + H2O [cytosol] + Maltotetraose [periplasm] => ADP [cytosol] + H+ [cytosol] + Maltotetraose [cytosol] + Phosphate [cytosol]. Maltotetraose transport via ABC system (periplasm) (EC 3.6.3), encoded by ECSF_3891 and ECSF_3890 and ECSF_3889 and ECSF_3892.
- ATP [cytosol] + H2O [cytosol] + Maltose [periplasm] => ADP [cytosol] + H+ [cytosol] + Maltose [cytosol] + Phosphate [cytosol]. Maltose transport via ABC system (periplasm) (EC 3.6.3.19), encoded by ECSF_3891 and ECSF_3890 and ECSF_3889 and ECSF_3892.
- Maltose [periplasm] + Phosphoenolpyruvate [cytosol] => Maltose 6'-phosphate [cytosol] + Pyruvate [cytosol]. Maltose transport via PEP:Pyr PTS (periplasm), encoded by ECSF_2281 and ECSF_1482 and ECSF_2279 and ECSF_2280.
- D-Mannose 6-phosphate [periplasm] + 2 Phosphate [cytosol] => D-Mannose 6-phosphate [cytosol] + 2 Phosphate [periplasm]. Mannose-6-phosphate transport via phosphate antiport (periplasm), encoded by ECSF_3513.
- 2(alpha-D-Mannosyl)-D-glycerate [periplasm] + Phosphoenolpyruvate [cytosol] => 2(alpha-D-Mannosyl-6-phosphate)-D-glycerate [cytosol] + Pyruvate [cytosol]. 2-O-alpha-mannosyl-D-glycerate transport via PEP:Pyr PTS (periplasm), encoded by ECSF_0663 and ECSF_2279 and ECSF_2280.
- D-Mannose [periplasm] + Phosphoenolpyruvate [cytosol] => D-Mannose 6-phosphate [cytosol] + Pyruvate [cytosol]. D-mannose transport via PEP:Pyr PTS (periplasm), encoded by ECSF_1673 and ECSF_1674 and ECSF_1675 and ECSF_2279 and ECSF_2280.
- H+ [periplasm] + Melibiose [cytosol] => H+ [cytosol] + Melibiose [periplasm]. Melibiose transport in via antiport (periplasm), encoded by ECSF_1425.
- Methanol [periplasm] <=> Methanol [cytosol]. Methanol reversible transport via diffusion (periplasm), spontaneous (no gene).
- ATP [cytosol] + H2O [cytosol] + D-Methionine [periplasm] => ADP [cytosol] + H+ [cytosol] + D-Methionine [cytosol] + Phosphate [cytosol]. D-methionine transport via ABC system (periplasm), encoded by ECSF_0214 and ECSF_0215 and ECSF_0213.
- ATP [cytosol] + H2O [cytosol] + L-Methionine Sulfoxide [periplasm] => ADP [cytosol] + H+ [cytosol] + L-Methionine Sulfoxide [cytosol] + Phosphate [cytosol]. L-methionine S-oxide transport via ABC system (periplasm), no gene assigned.
- ATP [cytosol] + H2O [cytosol] + L-methionine-R-sulfoxide [periplasm] => ADP [cytosol] + H+ [cytosol] + L-methionine-R-sulfoxide [cytosol] + Phosphate [cytosol]. L-methionine R-oxide transport via ABC system (periplasm), no gene assigned.
- ATP [cytosol] + H2O [cytosol] + L-Methionine [periplasm] => ADP [cytosol] + H+ [cytosol] + L-Methionine [cytosol] + Phosphate [cytosol]. L-methionine transport via ABC system (periplasm), encoded by ECSF_0214 and ECSF_0215 and ECSF_0213.
- D-Mannitol [periplasm] + Phosphoenolpyruvate [cytosol] => D-Mannitol 1-phosphate [cytosol] + Pyruvate [cytosol]. Mannitol transport via PEP:Pyr PTS (periplasm), encoded by ECSF_3431 and ECSF_2279 and ECSF_2280.
- H+ [periplasm] + Manganese [periplasm] => H+ [cytosol] + Manganese [cytosol]. Manganese (Mn+2) transport in via proton symport (periplasm), encoded by ECSF_2261.
- ATP [cytosol] + H2O [cytosol] + Methanesulfonate [periplasm] => ADP [cytosol] + H+ [cytosol] + Methanesulfonate [cytosol] + Phosphate [cytosol]. Methanesulfonate transport via ABC system (periplasm), encoded by ECSF_0857 and ECSF_0854 and ECSF_0855.
- Nicotinate [periplasm] => Nicotinate [cytosol]. Nicotinic acid uptake (periplasm), no gene assigned.
- NMN [periplasm] => NMN [cytosol]. NMN permease (periplasm), encoded by ECSF_0677.
- H2O [cytosol] + NMN [periplasm] => H+ [cytosol] + Nicotinamide [cytosol] + Alpha-D-Ribose 5-phosphate [cytosol]. NMN transport via NMN glycohydrolase (periplasm) (EC 3.2.2.14), no gene assigned.
- ATP [cytosol] + H2O [cytosol] + Phosphatidylethanolamine (didodecanoyl, n-C12:0) [cytosol] => ADP [cytosol] + H+ [cytosol] + Phosphatidylethanolamine (didodecanoyl, n-C12:0) [periplasm] + Phosphate [cytosol]. Phosphatidylethanolamine transport via ABC system (n-C12:0, periplasm), encoded by ECSF_0835.
- ATP [cytosol] + H2O [cytosol] + Phosphatidylethanolamine (ditetradecanoyl, n-C14:0) [cytosol] => ADP [cytosol] + H+ [cytosol] + Phosphatidylethanolamine (ditetradecanoyl, n-C14:0) [periplasm] + Phosphate [cytosol]. Phosphatidylethanolamine transport via ABC system (n-C14:0, periplasm), encoded by ECSF_0835.
- ATP [cytosol] + H2O [cytosol] + Phosphatidylethanolamine (ditetradec-7-enoyl, n-C14:1) [cytosol] => ADP [cytosol] + H+ [cytosol] + Phosphatidylethanolamine (ditetradec-7-enoyl, n-C14:1) [periplasm] + Phosphate [cytosol]. Phosphatidylethanolamine transport via ABC system (n-C14:1, periplasm), encoded by ECSF_0835.
- ATP [cytosol] + H2O [cytosol] + Phosphatidylethanolamine (dihexadecanoyl, n-C16:0) [cytosol] => ADP [cytosol] + H+ [cytosol] + Phosphatidylethanolamine (dihexadecanoyl, n-C16:0) [periplasm] + Phosphate [cytosol]. Phosphatidylethanolamine transport via ABC system (n-C16:0, periplasm), encoded by ECSF_0835.
- ATP [cytosol] + H2O [cytosol] + Phosphatidylethanolamine (dihexadec-9enoyl, n-C16:1) [cytosol] => ADP [cytosol] + H+ [cytosol] + Phosphatidylethanolamine (dihexadec-9enoyl, n-C16:1) [periplasm] + Phosphate [cytosol]. Phosphatidylethanolamine transport via ABC system (n-C16:1, periplasm), encoded by ECSF_0835.
- ATP [cytosol] + H2O [cytosol] + Phosphatidylethanolamine (dioctadecanoyl, n-C18:0) [cytosol] => ADP [cytosol] + H+ [cytosol] + Phosphatidylethanolamine (dioctadecanoyl, n-C18:0) [periplasm] + Phosphate [cytosol]. Phosphatidylethanolamine transport via ABC system (n-C18:0, periplasm), encoded by ECSF_0835.
- ATP [cytosol] + H2O [cytosol] + Phosphatidylethanolamine (dioctadec-11-enoyl, n-C18:1) [cytosol] => ADP [cytosol] + H+ [cytosol] + Phosphatidylethanolamine (dioctadec-11-enoyl, n-C18:1) [periplasm] + Phosphate [cytosol]. Phosphatidylethanolamine transport via ABC system (n-C18:1, periplasm), encoded by ECSF_0835.
- ATP [cytosol] + H2O [cytosol] + Phosphatidylglycerol (didodecanoyl, n-C12:0) [cytosol] => ADP [cytosol] + H+ [cytosol] + Phosphatidylglycerol (didodecanoyl, n-C12:0) [periplasm] + Phosphate [cytosol]. Phosphatidylglycerol transport via ABC system (n-C12:0, periplasm), encoded by ECSF_0835.
- ATP [cytosol] + H2O [cytosol] + Phosphatidylglycerol (ditetradecanoyl, n-C14:0) [cytosol] => ADP [cytosol] + H+ [cytosol] + Phosphatidylglycerol (ditetradecanoyl, n-C14:0) [periplasm] + Phosphate [cytosol]. Phosphatidylglycerol transport via ABC system (n-C14:0, periplasm), encoded by ECSF_0835.
- ATP [cytosol] + H2O [cytosol] + Phosphatidylglycerol (ditetradec-7-enoyl, n-C14:1) [cytosol] => ADP [cytosol] + H+ [cytosol] + Phosphatidylglycerol (ditetradec-7-enoyl, n-C14:1) [periplasm] + Phosphate [cytosol]. Phosphatidylglycerol transport via ABC system (n-C14:1, periplasm), encoded by ECSF_0835.
- ATP [cytosol] + H2O [cytosol] + Phosphatidylglycerol (dihexadecanoyl, n-C16:0) [cytosol] => ADP [cytosol] + H+ [cytosol] + Phosphatidylglycerol (dihexadecanoyl, n-C16:0) [periplasm] + Phosphate [cytosol]. Phosphatidylglycerol transport via ABC system (n-C16:0, periplasm), encoded by ECSF_0835.
- ATP [cytosol] + H2O [cytosol] + Phosphatidylglycerol (dihexadec-9-enoyl, n-C16:1) [cytosol] => ADP [cytosol] + H+ [cytosol] + Phosphatidylglycerol (dihexadec-9-enoyl, n-C16:1) [periplasm] + Phosphate [cytosol]. Phosphatidylglycerol transport via ABC system (n-C16:1, periplasm), encoded by ECSF_0835.
- ATP [cytosol] + H2O [cytosol] + Phosphatidylglycerol (dioctadecanoyl, n-C18:0) [cytosol] => ADP [cytosol] + H+ [cytosol] + Phosphatidylglycerol (dioctadecanoyl, n-C18:0) [periplasm] + Phosphate [cytosol]. Phosphatidylglycerol transport via ABC system (n-C18:0, periplasm), encoded by ECSF_0835.
- ATP [cytosol] + H2O [cytosol] + Phosphatidylglycerol (dioctadec-11-enoyl, n-C18:1) [cytosol] => ADP [cytosol] + H+ [cytosol] + Phosphatidylglycerol (dioctadec-11-enoyl, n-C18:1) [periplasm] + Phosphate [cytosol]. Phosphatidylglycerol transport via ABC system (n-C18:1, periplasm), encoded by ECSF_0835.
- ATP [cytosol] + H2O [cytosol] + Protoheme [cytosol] => ADP [cytosol] + H+ [cytosol] + Protoheme [periplasm] + Phosphate [cytosol]. Protoheme transport via ABC system (periplasm) (EC 3.6.3.41), encoded by ECSF_2082 and ECSF_2081 and ECSF_2080 and ECSF_2079 and ECSF_2078.
- H+ [periplasm] + L-Phenylalanine [periplasm] <=> H+ [cytosol] + L-Phenylalanine [cytosol]. L-phenylalanine reversible transport via proton symport (periplasm), encoded by ECSF_1386 or ECSF_0120 or ECSF_0506.
- ATP [cytosol] + H2O [cytosol] + Phosphatidylglycerophosphate (didodecanoyl, n-C12:0) [cytosol] => ADP [cytosol] + H+ [cytosol] + Phosphatidylglycerophosphate (didodecanoyl, n-C12:0) [periplasm] + Phosphate [cytosol]. Phosphatidylglycerophosphate transport via ABC system (n-C12:0, periplasm), encoded by ECSF_0835.
- ATP [cytosol] + H2O [cytosol] + Phosphatidylglycerophosphate (ditetradecanoyl, n-C14:0) [cytosol] => ADP [cytosol] + H+ [cytosol] + Phosphatidylglycerophosphate (ditetradecanoyl, n-C14:0) [periplasm] + Phosphate [cytosol]. Phosphatidylglycerophosphate transport via ABC system (n-C14:0, periplasm), encoded by ECSF_0835.
- ATP [cytosol] + H2O [cytosol] + Phosphatidylglycerophosphate (ditetradec-7-enoyl, n-C14:1) [cytosol] => ADP [cytosol] + H+ [cytosol] + Phosphatidylglycerophosphate (ditetradec-7-enoyl, n-C14:1) [periplasm] + Phosphate [cytosol]. Phosphatidylglycerophosphate transport via ABC system (n-C14:1, periplasm), encoded by ECSF_0835.
- ATP [cytosol] + H2O [cytosol] + Phosphatidylglycerophosphate (dihexadecanoyl, n-C16:0) [cytosol] => ADP [cytosol] + H+ [cytosol] + Phosphatidylglycerophosphate (dihexadecanoyl, n-C16:0) [periplasm] + Phosphate [cytosol]. Phosphatidylglycerophosphate transport via ABC system (n-C16:0, periplasm), encoded by ECSF_0835.
- ATP [cytosol] + H2O [cytosol] + Phosphatidylglycerophosphate (dihexadec-9-enoyl, n-C16:1) [cytosol] => ADP [cytosol] + H+ [cytosol] + Phosphatidylglycerophosphate (dihexadec-9-enoyl, n-C16:1) [periplasm] + Phosphate [cytosol]. Phosphatidylglycerophosphate transport via ABC system (n-C16:1, periplasm), encoded by ECSF_0835.
- ATP [cytosol] + H2O [cytosol] + Phosphatidylglycerophosphate (dioctadecanoyl, n-C18:0) [cytosol] => ADP [cytosol] + H+ [cytosol] + Phosphatidylglycerophosphate (dioctadecanoyl, n-C18:0) [periplasm] + Phosphate [cytosol]. Phosphatidylglycerophosphate transport via ABC system (n-C18:0, periplasm), encoded by ECSF_0835.
- ATP [cytosol] + H2O [cytosol] + Phosphatidylglycerophosphate (dioctadec-11-enoyl, n-C18:1) [cytosol] => ADP [cytosol] + H+ [cytosol] + Phosphatidylglycerophosphate (dioctadec-11-enoyl, n-C18:1) [periplasm] + Phosphate [cytosol]. Phosphatidylglycerophosphate transport via ABC system (n-C18:1, periplasm), encoded by ECSF_0835.
- Sodium [periplasm] + (R)-Pantothenate [periplasm] => Sodium [cytosol] + (R)-Pantothenate [cytosol]. Pantothenate sodium symporter (periplasm), encoded by ECSF_3090.
- Propanal [cytosol] <=> Propanal [periplasm]. Propanal transport via channel (periplasm), no gene assigned.
- Sodium [periplasm] + Propionate (n-C3:0) [periplasm] => Sodium [cytosol] + Propionate (n-C3:0) [cytosol]. Na+/Propionate symporter (periplasm), encoded by ECSF_0922.
- H+ [periplasm] + Phenylpropanoate [periplasm] <=> H+ [cytosol] + Phenylpropanoate [cytosol]. 3-phenylpropionate transport via proton symport, reversible (periplasm), encoded by ECSF_2380.
- ATP [cytosol] + H2O [cytosol] + L-Prolinylglycine [periplasm] => ADP [cytosol] + H+ [cytosol] + Phosphate [cytosol] + L-Prolinylglycine [cytosol]. L-Prolinylglycine (Pro-Gly) transport via ABC system (periplasm), encoded by ECSF_3379 and ECSF_3377 and ECSF_3376 and ECSF_3375 and ECSF_3374.
- ATP [cytosol] + H2O [cytosol] + L-Proline [periplasm] => ADP [cytosol] + H+ [cytosol] + Phosphate [cytosol] + L-Proline [cytosol]. L-proline transport via ABC system (periplasm), encoded by ECSF_2474 and ECSF_2475 and ECSF_2476.
- H+ [periplasm] + L-Proline [periplasm] <=> H+ [cytosol] + L-Proline [cytosol]. L-proline reversible transport via proton symport (periplasm), encoded by ECSF_3991.
- ATP [cytosol] + H2O [cytosol] + Putrescine [periplasm] => ADP [cytosol] + H+ [cytosol] + Phosphate [cytosol] + Putrescine [cytosol]. Putrescine transport via ABC system (periplasm) (EC 3.6.3.31), encoded by (ECSF_0779 and ECSF_0780 and ECSF_0781 and ECSF_0782) or (ECSF_1026 and ECSF_1025 and ECSF_1024 and ECSF_1023) or (ECSF_1364 and ECSF_1365 and ECSF_1366 and ECSF_1367).
- Ornithine [cytosol] + Putrescine [periplasm] <=> Ornithine [periplasm] + Putrescine [cytosol]. Putrescine/ornithine antiporter (periplasm), encoded by ECSF_0627.
- L-Arginine [periplasm] + Ornithine [cytosol] <=> L-Arginine [cytosol] + Ornithine [periplasm]. Arginine/ornithine antiporter (periplasm), encoded by ECSF_1466.
- Agmatine [cytosol] + L-Arginine [periplasm] <=> Agmatine [periplasm] + L-Arginine [cytosol]. Arginine/agmatine antiport (periplasm), encoded by ECSF_3995.
- L-Arginine [cytosol] + H+ [periplasm] => L-Arginine [periplasm] + H+ [cytosol]. L-arginine transport out via proton antiport (cytoplasm to periplasm), encoded by ECSF_2715.
- L-Arginine [periplasm] + ATP [cytosol] + H2O [cytosol] => ADP [cytosol] + L-Arginine [cytosol] + H+ [cytosol] + Phosphate [cytosol]. L-arginine transport via ABC system (periplasm) (EC 3.6.3.21), encoded by (ECSF_2186 and ECSF_2183 and ECSF_2182 and ECSF_2184) or (ECSF_0788 and ECSF_0785 and ECSF_0786 and ECSF_0789 and ECSF_0787).
- ATP [cytosol] + H2O [cytosol] + Ornithine [periplasm] => ADP [cytosol] + H+ [cytosol] + Ornithine [cytosol] + Phosphate [cytosol]. Ornithine transport via ABC system (periplasm) (EC 3.6.3.21), encoded by ECSF_2186 and ECSF_2183 and ECSF_2182 and ECSF_2184.
- H+ [periplasm] + Putrescine [periplasm] => H+ [cytosol] + Putrescine [cytosol]. Putrescine transport in via proton symport, encoded by puuP or ECSF_0627.
- Sodium [periplasm] + L-Proline [periplasm] => Sodium [cytosol] + L-Proline [cytosol]. Na+/Proline-L symporter (periplasm), encoded by ECSF_0922.
- Quinate [periplasm] <=> Quinate [cytosol]. Quinate transport (periplasm), no gene assigned.
- Pyridoxamine [periplasm] => Pyridoxamine [cytosol]. Pyridoxamine import, no gene assigned.
- ATP [cytosol] + H2O [cytosol] + D-Ribose [periplasm] => ADP [cytosol] + H+ [cytosol] + Phosphate [cytosol] + D-Ribose [cytosol]. D-ribose transport via ABC system (periplasm) (EC 3.6.3.17), encoded by (ECSF_4120 and ECSF_4117 and ECSF_4118 and ECSF_4119) or (ECSF_3597 and ECSF_3599 and ECSF_3598 and ECSF_3596) or (ECSF_3968 and ECSF_3969 and ECSF_3967).
- Pyridoxine [periplasm] => Pyridoxine [cytosol]. Pyridoxine import, no gene assigned.
- H+ [periplasm] + L-Rhamnose [periplasm] => H+ [cytosol] + L-Rhamnose [cytosol]. L-rhamnose transport via proton symport (periplasm), encoded by ECSF_3768.
- Pyridoxal [periplasm] => Pyridoxal [cytosol]. Pyridoxal import, no gene assigned.
- Phosphoenolpyruvate [cytosol] + D-Sorbitol [periplasm] => Pyruvate [cytosol] + D-Sorbitol 6-phosphate [cytosol]. D-sorbitol transport via PEP:Pyr PTS (periplasm), encoded by ECSF_2279 and ECSF_2280 and ECSF_2496 and ECSF_2498 and ECSF_2497.
- Phosphoenolpyruvate [cytosol] + Sucrose [periplasm] => Pyruvate [cytosol] + Sucrose 6-phosphate [cytosol]. Sucrose transport via PEP:Pyr  (periplasm), encoded by ECSF_2281 and ECSF_2291 and ECSF_2279 and ECSF_2280.
- ATP [cytosol] + H2O [cytosol] + Sulfoacetate [periplasm] => ADP [cytosol] + H+ [cytosol] + Phosphate [cytosol] + Sulfoacetate [cytosol]. Sulfoacetate transport via ABC system (periplasm), encoded by ECSF_0857 and ECSF_0854 and ECSF_0855.
- H+ [periplasm] + L-Serine [periplasm] <=> H+ [cytosol] + L-Serine [cytosol]. L-serine reversible transport via proton symport (periplasm), encoded by ECSF_2587 or ECSF_2956.
- Sodium [periplasm] + L-Serine [periplasm] => Sodium [cytosol] + L-Serine [cytosol]. L-serine via sodium symport (periplasm), encoded by ECSF_2932.
- H+ [periplasm] + Shikimate [periplasm] => H+ [cytosol] + Shikimate [cytosol]. Shikimate transport in via proton symport (periplasm), encoded by ECSF_1840.
- 3 H+ [periplasm] + D-tartrate [periplasm] => 3 H+ [cytosol] + D-tartrate [cytosol]. D-tartrate transport via proton symport (3 H) (periplasm), encoded by ECSF_4002.
- ATP [cytosol] + H2O [cytosol] + Taurine [periplasm] => ADP [cytosol] + H+ [cytosol] + Phosphate [cytosol] + Taurine [cytosol]. Taurine transport via ABC system (periplasm) (EC 3.6.3.36), encoded by ECSF_0329 and ECSF_0330 and ECSF_0331.
- 2 H+ [periplasm] + Orotate [periplasm] => 2 H+ [cytosol] + Orotate [cytosol]. Orotate transport via proton symport (2 H) (periplasm), encoded by ECSF_3356.
- Protein disulfide isomerase II (oxidized) [periplasm] + Fused thiol:disulfide interchange protein (reduced) [cytosol] => Protein disulfide isomerase II (reduced) [periplasm] + Fused thiol:disulfide interchange protein (oxidized) [cytosol]. Thiol:disulfide reductase (DsbC), encoded by ECSF_2688 and ECSF_4024.
- Fused thiol:disulfide interchange protein (reduced) [cytosol] + Periplasmic disulfide isomerase/thiol-disulphide oxidase (oxidized) [periplasm] => Fused thiol:disulfide interchange protein (oxidized) [cytosol] + Periplasmic disulfide isomerase/thiol-disulphide oxidase (reduced) [periplasm]. Thiol:disulfide reductase (DsbG), encoded by ECSF_4024 and ECSF_0546.
- H+ [periplasm] + L-Tryptophan [periplasm] <=> H+ [cytosol] + L-Tryptophan [cytosol]. L-tryptophan reversible transport via proton symport (periplasm), encoded by ECSF_2995 or ECSF_3554 or ECSF_1386 or ECSF_0120.
- H+ [periplasm] + Thymidine [periplasm] => H+ [cytosol] + Thymidine [cytosol]. Thymidine transport in via proton symport (periplasm), encoded by ECSF_2262 or ECSF_2766.
- H+ [periplasm] + Thymidine [periplasm] <=> H+ [cytosol] + Thymidine [cytosol]. Thymidine transport in via proton symport (periplasm), encoded by ECSF_2269.
- ATP [cytosol] + H2O [cytosol] + Thiamin [periplasm] => ADP [cytosol] + H+ [cytosol] + Phosphate [cytosol] + Thiamin [cytosol]. Thiamine transport via ABC system (periplasm), encoded by ECSF_0079 and ECSF_0078 and ECSF_0077.
- H+ [periplasm] + L-Tyrosine [periplasm] <=> H+ [cytosol] + L-Tyrosine [cytosol]. L-tyrosine reversible transport via proton symport (periplasm), encoded by ECSF_1386 or ECSF_1762 or ECSF_0120 or ECSF_0506.
- H+ [periplasm] + Thymine [cytosol] => H+ [cytosol] + Thymine [periplasm]. Thymine transport out via proton antiport (periplasm), no gene assigned.
- Phosphoenolpyruvate [cytosol] + Trehalose [periplasm] => Pyruvate [cytosol] + Alpha,alpha'-Trehalose 6-phosphate [cytosol]. Trehalose transport via PEP:Pyr PTS (periplasm) (EC 2.7.1.69), encoded by ECSF_2281 and ECSF_2279 and ECSF_2280 and ECSF_4129.
- ATP [cytosol] + H2O [cytosol] + 1,2-didodecanoyl-sn-glycerol 3-phosphate [cytosol] => ADP [cytosol] + H+ [cytosol] + 1,2-didodecanoyl-sn-glycerol 3-phosphate [periplasm] + Phosphate [cytosol]. Phosphatidate transport via ABC system (n-C12:0, periplasm), encoded by ECSF_0835.
- ATP [cytosol] + H2O [cytosol] + 1,2-ditetradecanoyl-sn-glycerol 3-phosphate [cytosol] => ADP [cytosol] + H+ [cytosol] + 1,2-ditetradecanoyl-sn-glycerol 3-phosphate [periplasm] + Phosphate [cytosol]. Phosphatidate transport via ABC system (n-C14:0, periplasm), encoded by ECSF_0835.
- ATP [cytosol] + H2O [cytosol] + 1,2-ditetradec-7-enoyl-sn-glycerol 3-phosphate [cytosol] => ADP [cytosol] + H+ [cytosol] + 1,2-ditetradec-7-enoyl-sn-glycerol 3-phosphate [periplasm] + Phosphate [cytosol]. Phosphatidate transport via ABC system (n-C14:1, periplasm), encoded by ECSF_0835.
- ATP [cytosol] + H2O [cytosol] + 1,2-dihexadecanoyl-sn-glycerol 3-phosphate [cytosol] => ADP [cytosol] + H+ [cytosol] + 1,2-dihexadecanoyl-sn-glycerol 3-phosphate [periplasm] + Phosphate [cytosol]. Phosphatidate transport via ABC system (n-C16:0, periplasm), encoded by ECSF_0835.
- ATP [cytosol] + H2O [cytosol] + 1,2-dihexadec-9-enoyl-sn-glycerol 3-phosphate [cytosol] => ADP [cytosol] + H+ [cytosol] + 1,2-dihexadec-9-enoyl-sn-glycerol 3-phosphate [periplasm] + Phosphate [cytosol]. Phosphatidate transport via ABC system (n-C16:1, periplasm), encoded by ECSF_0835.
- ATP [cytosol] + H2O [cytosol] + 1,2-dioctadecanoyl-sn-glycerol 3-phosphate [cytosol] => ADP [cytosol] + H+ [cytosol] + 1,2-dioctadecanoyl-sn-glycerol 3-phosphate [periplasm] + Phosphate [cytosol]. Phosphatidate transport via ABC system (n-C18:0, periplasm), encoded by ECSF_0835.
- ATP [cytosol] + H2O [cytosol] + D-Xylose [periplasm] => ADP [cytosol] + H+ [cytosol] + Phosphate [cytosol] + D-Xylose [cytosol]. D-xylose transport via ABC system (periplasm), encoded by ECSF_3401 and ECSF_3402 and ECSF_3403.
- ATP [cytosol] + H2O [cytosol] + 1,2-dioctadec-11-enoyl-sn-glycerol 3-phosphate [cytosol] => ADP [cytosol] + H+ [cytosol] + 1,2-dioctadec-11-enoyl-sn-glycerol 3-phosphate [periplasm] + Phosphate [cytosol]. Phosphatidate transport via ABC system (n-C18:1, periplasm), encoded by ECSF_0835.
- H+ [periplasm] + Uracil [periplasm] => H+ [cytosol] + Uracil [cytosol]. Uracil transport in via proton symport (periplasm), encoded by ECSF_2338.
- H+ [periplasm] + Uracil [periplasm] <=> H+ [cytosol] + Uracil [cytosol]. Uracil transport in via proton symport (periplasm), encoded by ECSF_0912.
- H+ [periplasm] + Phenylacetaldehyde [periplasm] <=> H+ [cytosol] + Phenylacetaldehyde [cytosol]. Phenylacetaldehyde reversible transport via proton symport (periplasm), no gene assigned.
- Urea [periplasm] <=> Urea [cytosol]. Urea transport via facilitate diffusion (periplasm), encoded by ECSF_3787.
- H+ [periplasm] + Uridine [periplasm] => H+ [cytosol] + Uridine [cytosol]. Uridine transport in via proton symport (periplasm), encoded by ECSF_2262 or ECSF_2766.
- H+ [periplasm] + Uridine [periplasm] <=> H+ [cytosol] + Uridine [cytosol]. Uridine transport in via proton symport (periplasm), encoded by ECSF_2269.
- ATP [cytosol] + H2O [cytosol] + L-Valine [periplasm] => ADP [cytosol] + H+ [cytosol] + Phosphate [cytosol] + L-Valine [cytosol]. L-valine transport via ABC system (periplasm), encoded by ECSF_3271 and ECSF_3272 and ECSF_3274 and ECSF_3279 and ECSF_3273.
- H+ [periplasm] + L-Valine [periplasm] <=> H+ [cytosol] + L-Valine [cytosol]. L-valine reversible transport via proton symport (periplasm), encoded by ECSF_0361 or (ECSF_2479 and ECSF_2478).
- H+ [periplasm] + Xanthine [periplasm] => H+ [cytosol] + Xanthine [cytosol]. Xanthine transport in via proton symport (periplasm), encoded by ECSF_3490 or ECSF_2678.
- Xanthine [periplasm] <=> Xanthine [cytosol]. Xanthine reversible transport (periplasm), no gene assigned.
- H+ [periplasm] + Xanthosine [periplasm] <=> H+ [cytosol] + Xanthosine [cytosol]. Xanthosine transport via proton symport (periplasm), encoded by ECSF_2269.
- H+ [periplasm] + L-Xylulose [periplasm] => H+ [cytosol] + L-Xylulose [cytosol]. L-xylulose transport in via proton symport (periplasm), encoded by ECSF_3413 and ECSF_3414 and ECSF_3415.
- 4-Hydroxy-L-threonine [periplasm] + H+ [periplasm] <=> 4-Hydroxy-L-threonine [cytosol] + H+ [cytosol]. 4-hydroxy-L-threonine transport, encoded by ECSF_2956.
- 1-deoxy-D-xylulose [periplasm] + H+ [periplasm] => 1-deoxy-D-xylulose [cytosol] + H+ [cytosol]. 1-deoxy-d-xyluose transport, no gene assigned.
- N-Acetyl-D-galactosamine [periplasm] + Phosphoenolpyruvate [cytosol] => N Acetyl D galactosamine 6 phosphate [cytosol] + Pyruvate [cytosol]. N-Acetyl-D-galactosamine transport via PEP:Pyr PTS  (periplasm), encoded by ECSF_2969 and ECSF_2970 and ECSF_2971 and ECSF_2972 and ECSF_2973.
- L-Arabinose [periplasm] + ATP [cytosol] + H2O [cytosol] => ADP [cytosol] + L-Arabinose [cytosol] + H+ [cytosol] + Phosphate [cytosol]. L-arabinose transport via ABC system (periplasm) (EC 3.6.3.17), encoded by ECSF_1756 and ECSF_1755 and ECSF_1754.
- L-Arabinose [periplasm] + H+ [periplasm] <=> L-Arabinose [cytosol] + H+ [cytosol]. L-arabinose transport via proton symport (periplasm), encoded by ECSF_2656.
- L-Arabinose [cytosol] + H+ [periplasm] => L-Arabinose [periplasm] + H+ [cytosol]. L-arabinose transport via proton antiport (periplasm), encoded by ECSF_1425.
- 1,5-Diaminopentane [cytosol] + H+ [periplasm] + L-Lysine [periplasm] => 1,5-Diaminopentane [periplasm] + H+ [cytosol] + L-Lysine [cytosol]. Lysine/Cadaverine antiporter (periplasm), encoded by ECSF_4021.
- H+ [periplasm] + L-Lysine [cytosol] => H+ [cytosol] + L-Lysine [periplasm]. L-lysine transport out via proton antiport (cytoplasm to periplasm), encoded by ECSF_2715.
- H+ [periplasm] + L-Lysine [periplasm] => H+ [cytosol] + L-Lysine [cytosol]. L-lysine transport in via proton symport (periplasm), encoded by ECSF_2038.
- ATP [cytosol] + H2O [cytosol] + L-Lysine [periplasm] => ADP [cytosol] + H+ [cytosol] + L-Lysine [cytosol] + Phosphate [cytosol]. L-lysine transport via ABC system (periplasm) (EC 3.6.3.21), encoded by ECSF_2186 and ECSF_2183 and ECSF_2182 and ECSF_2184.
- Citrate [cytosol] + H+ [periplasm] => Citrate [periplasm] + H+ [cytosol]. Citrate transport out via proton antiport (periplasm), no gene assigned.
- Citrate [periplasm] + Succinate [cytosol] => Citrate [cytosol] + Succinate [periplasm]. Citrate transport via succinate antiport (periplasm), encoded by ECSF_0552.
- 2 H+ [periplasm] + Succinate [periplasm] => 2 H+ [cytosol] + Succinate [cytosol]. Succinate transport via proton symport (2 H) (periplasm), encoded by ECSF_3356.
- L-Aspartate [periplasm] + Succinate [cytosol] => L-Aspartate [cytosol] + Succinate [periplasm]. Succinate:aspartate antiporter (periplasm), encoded by ECSF_4026 or ECSF_4002 or ECSF_0561. Closed in the default model.
- 3 H+ [periplasm] + Succinate [periplasm] => 3 H+ [cytosol] + Succinate [cytosol]. Succintate transport via proton symport (3 H) (periplasm), encoded by ECSF_4002 or ECSF_4026.
- H+ [periplasm] + Succinate [cytosol] => H+ [cytosol] + Succinate [periplasm]. Succinate transport out via proton antiport (periplasm), no gene assigned.
- Succinate [cytosol] + L-tartrate [periplasm] <=> Succinate [periplasm] + L-tartrate [cytosol]. Tartrate/succinate antiporter (periplasm), encoded by ECSF_2907.
- Fumarate [periplasm] + Succinate [cytosol] => Fumarate [cytosol] + Succinate [periplasm]. Succinate:fumarate antiporter (periplasm), encoded by ECSF_4002 or ECSF_0561 or ECSF_4026. Closed in the default model.
- L-Malate [periplasm] + Succinate [cytosol] => L-Malate [cytosol] + Succinate [periplasm]. Succinate:malate antiporter (periplasm), encoded by ECSF_4026 or ECSF_4002 or ECSF_0561. Closed in the default model.
- H+ [periplasm] + L-Malate [cytosol] => H+ [cytosol] + L-Malate [periplasm]. L-malate transport out via proton antiport (periplasm), no gene assigned.
- 2 H+ [periplasm] + L-Malate [periplasm] => 2 H+ [cytosol] + L-Malate [cytosol]. Malate transport via proton symport (2 H) (periplasm), encoded by ECSF_3356.
- 3 H+ [periplasm] + L-Malate [periplasm] => 3 H+ [cytosol] + L-Malate [cytosol]. Malate transport via proton symport (3 H) (periplasm), encoded by ECSF_4002 or ECSF_4026.
- Succinate [cytosol] + D-tartrate [periplasm] => Succinate [periplasm] + D-tartrate [cytosol]. Succinate:D-tartrate antiporter (periplasm), encoded by ECSF_4002. Closed in the default model.
- ATP [cytosol] + D-Carnitine [periplasm] + H2O [cytosol] => ADP [cytosol] + D-Carnitine [cytosol] + H+ [cytosol] + Phosphate [cytosol]. D-carnitine transport via ABC system (periplasm), encoded by ECSF_2474 and ECSF_2475 and ECSF_2476.
- D-Carnitine [periplasm] + H+ [periplasm] <=> D-Carnitine [cytosol] + H+ [cytosol]. D-carnitine outward transport (H+ antiport), encoded by ECSF_3991.
- D-Carnitine [cytosol] + L-Carnitine [periplasm] => D-Carnitine [periplasm] + L-Carnitine [cytosol]. L-carnitine/D-carnitine antiporter (periplasm), encoded by ECSF_0045.
- ATP [cytosol] + L-Cysteine [cytosol] + H2O [cytosol] => ADP [cytosol] + L-Cysteine [periplasm] + H+ [cytosol] + Phosphate [cytosol]. L-cysteine export via ABC system (cytoplasm to periplasm) (EC 3.6.3.21), encoded by ECSF_0810 and ECSF_0811.
- ATP [cytosol] + L-Cysteine [periplasm] + H2O [cytosol] => ADP [cytosol] + L-Cysteine [cytosol] + H+ [cytosol] + Phosphate [cytosol]. L-cysteine uptake via ABC system (periplasm) (EC 3.6.3.21), no gene assigned.
- L-Cysteine [cytosol] => L-Cysteine [periplasm]. L-cysteine export via facilitated transport, encoded by ECSF_2417 or ECSF_1430.
- Formate [periplasm] + H+ [periplasm] => Formate [cytosol] + H+ [cytosol]. Formate transport via proton symport (uptake only, periplasm), encoded by ECSF_0825.
- Formate [cytosol] => Formate [periplasm]. Formate transport via diffusion (cytoplasm to periplasm), encoded by ECSF_0825.
- ATP [cytosol] + Reduced glutathione [cytosol] + H2O [cytosol] => ADP [cytosol] + Reduced glutathione [periplasm] + H+ [cytosol] + Phosphate [cytosol]. Glutathione export via ABC system (cytoplasm to periplasm), encoded by ECSF_0810 and ECSF_0811.
- ATP [cytosol] + Reduced glutathione [periplasm] + H2O [cytosol] => ADP [cytosol] + Reduced glutathione [cytosol] + H+ [cytosol] + Phosphate [cytosol]. Reduced glutathione via ABC system (periplasm), encoded by ECSF_0753 and ECSF_0754 and ECSF_0755 and ECSF_0756.
- H+ [periplasm] + Lactose [cytosol] => H+ [cytosol] + Lactose [periplasm]. Lactose transport via proton aniport (periplasm), encoded by ECSF_2051 or ECSF_1425.
- H+ [periplasm] + Lactose [periplasm] <=> H+ [cytosol] + Lactose [cytosol]. Lactose transport via proton symport (periplasm), encoded by ECSF_0314.
- ATP [cytosol] + H2O [cytosol] + Spermidine [periplasm] => ADP [cytosol] + H+ [cytosol] + Phosphate [cytosol] + Spermidine [cytosol]. Spermidine transport via ABC system (periplasm) (EC 3.6.3.31), encoded by (ECSF_1026 and ECSF_1025 and ECSF_1024 and ECSF_1023) or (ECSF_1364 and ECSF_1365 and ECSF_1366 and ECSF_1367).
- H+ [periplasm] + Spermidine [cytosol] => H+ [cytosol] + Spermidine [periplasm]. Spermidine transport out via proton antiport (periplasm), encoded by ECSF_1459 and ECSF_1460.
- ATP [cytosol] + H2O [cytosol] + L-Threonine [periplasm] => ADP [cytosol] + H+ [cytosol] + Phosphate [cytosol] + L-Threonine [cytosol]. L-threonine transport via ABC system (periplasm), encoded by ECSF_3271 and ECSF_3272 and ECSF_3274 and ECSF_3279 and ECSF_3273.
- H+ [periplasm] + L-Threonine [cytosol] => H+ [cytosol] + L-Threonine [periplasm]. L-threonine efflux transport via proton antiport (periplasm), encoded by ECSF_0739 or ECSF_3662.
- H+ [periplasm] + L-Threonine [periplasm] <=> H+ [cytosol] + L-Threonine [cytosol]. L-threonine reversible transport via proton symport (periplasm), encoded by ECSF_2956.
- Sodium [periplasm] + L-Threonine [periplasm] => Sodium [cytosol] + L-Threonine [cytosol]. L-threonine  via sodium symport (periplasm), encoded by ECSF_2932.
- D Arabinose [cytosol] + H+ [periplasm] => D Arabinose [periplasm] + H+ [cytosol]. D-arabinose transport via proton antiport (periplasm), encoded by ECSF_1425.
- D Arabinose [periplasm] + H+ [periplasm] <=> D Arabinose [cytosol] + H+ [cytosol]. D-arabinose transport via proton symport (periplasm), encoded by ECSF_2656.
- D Arabinose [periplasm] + ATP [cytosol] + H2O [cytosol] => ADP [cytosol] + D Arabinose [cytosol] + H+ [cytosol] + Phosphate [cytosol]. D-arabinose transport via ABC system (periplasm), encoded by ECSF_1756 and ECSF_1755 and ECSF_1754.